Organism: Pseudomonas stutzeri A1501
Source: RegPrecise 3
Regulator type: RNA regulatory element
Size: 3 genes in 1 operons
Method: comparative genomics reconstruction; positions are relative to the first gene's start codon

Regulated operons:
- ribE2-ribBA-ribH. Element: TGAGCACTTCGAGGA... at -269 (score 63). Genes: ribE2 (PST_0836): Riboflavin synthase alpha chain (EC 2.5.1.9); ribBA (PST_0837): 3,4-dihydroxy-2-butanone 4-phosphate synthase / GTP cyclohydrolase II (EC 3.5.4.25); ribH (PST_0838): 6,7-dimethyl-8-ribityllumazine synthase (EC 2.5.1.9).

Regulon: FMN regulon
Biological process: Riboflavin biosynthesis
Effector: Flavin mononucleotide
Regulator family: RF00050
Regulog: FMN - Pseudomonadaceae
